Reaction: NAD+ + 3-Dehydro-L-gulonate <-> NADH + H+ + (4R,5S)-4,5,6-Trihydroxy-2,3-dioxohexanoate (SABIO-RK)